Succinic Acid
Danio rerio, Comparative Toxicogenomics Database, MeSH D019802

Interactions in context:
- RX3 gene mutant form results in decreased abundance of Succinic Acid (PMID 27941970)

Effects on cell and tissue processes:
- [[Cadmium co-treated with [Polyvinyl Chloride results in increased abundance of Microplastics]] affects metabolic process] which results in decreased abundance of Succinic Acid, in Intestines (PMID 39288879)
- [[Polypropylenes results in increased abundance of Microplastics] which affects metabolic process] which results in decreased abundance of Succinic Acid, in Intestines (PMID 39288879)
- [epoxiconazole affects succinate metabolic process] which results in increased abundance of Succinic Acid, in Tissues (PMID 28601015)
